A lipid-related gene of Mus musculus (LIPID MAPS Proteome Database).

Function: Major transport protein for glucocorticoids and progestins in the blood of almost all vertebrate species.
Similarity: Belongs to the serpin family. {ECO:0000305}.
Subcellular Location: Secreted.
Tissue Specificity: Expressed by the liver; secreted in plasma.
GO function: serine-type endopeptidase inhibitor activity (IBA); steroid binding (IDA)
GO process: glucocorticoid metabolic process (IMP); negative regulation of endopeptidase activity (IBA); regulation of proteolysis (IBA); transport (IEA)
GO component: extracellular space (IMP); extracellular vesicular exosome (IEA)
Domains: Serpin domain; Serpin family; Serpin, conserved site

The entry described above is Serpina6, serine (or cysteine) peptidase inhibitor, clade A, member 6 (Mus musculus).